Zur regulon
Leuconostoc mesenteroides subsp. mesenteroides ATCC 8293, RegPrecise 3

Biological process: Zinc homeostasis
Effector: Zinc ion, (Zn2+)
Regulator family: FUR
Regulator locus tag: LEUM_0802
Regulog: Zur - Lactobacillaceae
Regulator type: Transcription factor
Regulation mode: repressor
Size: 4 genes in 2 operons
Method: comparative genomics reconstruction; positions are relative to the first gene's start codon

Regulated operons:
Operon lp_0947
  Sites: TAAATAGTAATAATTACTATAAT at -65 (score 6.1); TTAAAAGTAATTGTTACTATTTA at -43 (score 6.7)
  lp_0947 (LEUM_0082): Conserved hypothetical protein
Operon znuA-znuC-znuB
  Sites: TTTAAAGTAATCATTACTTTTTG at -171 (score 6.2); TTAATAGTAATGATTACTATAAT at -142 (score 6.2)
  znuA (LEUM_0803): Zinc ABC transporter, substrate-binding protein
  znuC (LEUM_0804): Zinc ABC transporter, ATP-binding protein
  znuB (LEUM_0805): Zinc ABC transporter, permease protein
